Pathway: betaine biosynthesis via glycine pathway
Organism: Actinopolyspora halophila

Class: Amine and polyamine biosynthesis

Sub-pathway: betaine from glycine
Step 1 of 3: Glycine/sarcosine/dimethylglycine N-methyltransferase, UniProt Q9KJ20, EC 2.1.1.156, 2.1.1.157
  glycine + 2 S-adenosyl-L-methionine => N,N-dimethylglycine + 2 S-adenosyl-L-homocysteine + 2 H(+) [RHEA:32463] PMID:10896953
  sarcosine + 2 S-adenosyl-L-methionine => glycine betaine + 2 S-adenosyl-L-homocysteine + 2 H(+) [RHEA:32467] PMID:10896953
  glycine + S-adenosyl-L-methionine => sarcosine + S-adenosyl-L-homocysteine + H(+) [RHEA:19937] PMID:10896953
  sarcosine + S-adenosyl-L-methionine => N,N-dimethylglycine + S-adenosyl-L-homocysteine + H(+) [RHEA:15453] PMID:10896953
  N,N-dimethylglycine + S-adenosyl-L-methionine => glycine betaine + S-adenosyl-L-homocysteine + H(+) [RHEA:10072] PMID:10896953
  Evidence for the pathway: curator inference (PMID:10896953)
Step 2 of 3: Glycine/sarcosine/dimethylglycine N-methyltransferase, UniProt Q9KJ20, EC 2.1.1.156, 2.1.1.157
  glycine + 2 S-adenosyl-L-methionine => N,N-dimethylglycine + 2 S-adenosyl-L-homocysteine + 2 H(+) [RHEA:32463] PMID:10896953
  sarcosine + 2 S-adenosyl-L-methionine => glycine betaine + 2 S-adenosyl-L-homocysteine + 2 H(+) [RHEA:32467] PMID:10896953
  glycine + S-adenosyl-L-methionine => sarcosine + S-adenosyl-L-homocysteine + H(+) [RHEA:19937] PMID:10896953
  sarcosine + S-adenosyl-L-methionine => N,N-dimethylglycine + S-adenosyl-L-homocysteine + H(+) [RHEA:15453] PMID:10896953
  N,N-dimethylglycine + S-adenosyl-L-methionine => glycine betaine + S-adenosyl-L-homocysteine + H(+) [RHEA:10072] PMID:10896953
  Evidence for the pathway: curator inference (PMID:10896953)
Step 3 of 3: Glycine/sarcosine/dimethylglycine N-methyltransferase, UniProt Q9KJ20, EC 2.1.1.156, 2.1.1.157
  glycine + 2 S-adenosyl-L-methionine => N,N-dimethylglycine + 2 S-adenosyl-L-homocysteine + 2 H(+) [RHEA:32463] PMID:10896953
  sarcosine + 2 S-adenosyl-L-methionine => glycine betaine + 2 S-adenosyl-L-homocysteine + 2 H(+) [RHEA:32467] PMID:10896953
  glycine + S-adenosyl-L-methionine => sarcosine + S-adenosyl-L-homocysteine + H(+) [RHEA:19937] PMID:10896953
  sarcosine + S-adenosyl-L-methionine => N,N-dimethylglycine + S-adenosyl-L-homocysteine + H(+) [RHEA:15453] PMID:10896953
  N,N-dimethylglycine + S-adenosyl-L-methionine => glycine betaine + S-adenosyl-L-homocysteine + H(+) [RHEA:10072] PMID:10896953
  Evidence for the pathway: curator inference (PMID:10896953)
